Curated chemical-gene interactions, Comparative Toxicogenomics Database (part 2 of 2)
Organism: Homo sapiens

- PPARA protein affects the susceptibility to the compound (PMID 22792086)
- the compound binds to and results in increased activity of PPARG protein (PMID 24155963, 27633901, 33049310)
- PPARG SNP affects the susceptibility to the compound (PMID 36114491)
- Telmisartan inhibits the reaction [the compound results in increased expression of PRKAA2 protein] (PMID 37356649)
- [the compound co-treated with Tetradecanoylphorbol Acetate] results in decreased expression of PYK protein (PMID 30218697)
- N-methyl-delta-3,3-dihydroindole-2,2 diketone inhibits the reaction [the compound results in increased expression of RRM2 mRNA] (PMID 36828243)
- [the compound co-treated with Tetradecanoylphorbol Acetate] results in increased expression of SCLY protein (PMID 30218697)
- [Phthalic Acids results in increased abundance of the compound] which results in increased expression of and results in increased secretion of SHBG protein (PMID 28637469)
- the compound inhibits the reaction [SLC5A5 protein results in increased uptake of Iodine] (PMID 27979590)
- Fulvestrant inhibits the reaction [the compound results in increased phosphorylation of SRC protein] (PMID 22552774)
- acadesine inhibits the reaction [the compound results in increased expression of SREBF1 protein] (PMID 33508418)
- the compound inhibits the reaction [[Oleic Acid co-treated with Palmitic Acid] results in increased expression of SREBF1 mRNA] (PMID 38092172)
- GW 6471 inhibits the reaction [the compound results in increased expression of SREBF1 protein] (PMID 33508418)
- GW 6471 inhibits the reaction [[Oleic Acid co-treated with the compound] results in increased expression of SREBF1 protein] (PMID 33508418)
- [Oleic Acid co-treated with the compound] results in increased expression of SREBF1 mRNA (PMID 38092172)
- [Oleic Acid co-treated with the compound] results in increased expression of SREBF1 protein (PMID 33508418)
- N-(2-(4-bromocinnamylamino)ethyl)-5-isoquinolinesulfonamide inhibits the reaction [the compound affects the localization of TFAP2A protein] (PMID 22552774)
- RTKI cpd inhibits the reaction [the compound affects the localization of TFAP2A protein] (PMID 22552774)
- [the compound co-treated with Tetradecanoylphorbol Acetate] results in decreased expression of TGFB1 protein (PMID 30218697)
- N-methyl-delta-3,3-dihydroindole-2,2 diketone inhibits the reaction [the compound results in increased expression of TOP2A mRNA] (PMID 36828243)
- N-methyl-delta-3,3-dihydroindole-2,2 diketone inhibits the reaction [the compound results in increased expression of TPX2 mRNA] (PMID 36828243)
- 2-(1,3-dimethyl-2,6-dioxo-1,2,3,6-tetrahydro-7H-purin-7-yl)-N-(4-isopropylphenyl)acetamide inhibits the reaction [the compound results in increased activity of TRPA1 protein] (PMID 22935519)
- [the compound co-treated with Tetradecanoylphorbol Acetate] results in decreased expression of TWF2 protein (PMID 30218697)

Effects on cell and tissue processes:
- [diethyl phthalate co-treated with Diethylhexyl Phthalate co-treated with the compound co-treated with diisononyl phthalate co-treated with diisobutyl phthalate co-treated with butylbenzyl phthalate] inhibits the reaction [CGA protein results in increased activation of protein kinase A activity], in Ovary, Granulosa Cells (PMID 37552060)
- the compound results in decreased alcohol dehydrogenase (NAD+) activity (PMID 34534558)
- [the compound co-treated with N-methyl-delta-3,3-dihydroindole-2,2 diketone] results in increased apoptotic process, in PC-3 Cells (PMID 36828243)
- [the compound co-treated with N-methyl-delta-3,3-dihydroindole-2,2 diketone] results in increased apoptotic process, in Prostate, Cell Line, Tumor (PMID 36828243)
- [the compound co-treated with bisphenol A co-treated with Diethylhexyl Phthalate] inhibits the reaction [INSL3 protein results in increased cAMP biosynthetic process], in HEK293 Cells (PMID 32126385)
- [diethyl phthalate co-treated with Diethylhexyl Phthalate co-treated with the compound co-treated with diisononyl phthalate co-treated with diisobutyl phthalate co-treated with butylbenzyl phthalate] inhibits the reaction [CGA protein results in increased cAMP biosynthetic process], in Ovary, Granulosa Cells (PMID 37552060)
- [Ribavirin affects carboxylic acid metabolic process] which results in decreased abundance of the compound, in Lung, Cell Line, Tumor (PMID 36529159)
- CCL2 protein affects the reaction [the compound results in increased cell chemotaxis], in THP-1 Cells (PMID 35397443)
- the compound results in increased cell chemotaxis, in THP-1 Cells (PMID 35397443)
- MIR137 mRNA inhibits the reaction [the compound results in increased cell chemotaxis], in THP-1 Cells (PMID 35397443)
- the compound affects the reaction [diisobutyl phthalate results in decreased cell population proliferation], in A549 Cells (PMID 36708983)
- the compound affects the reaction [diisobutyl phthalate results in decreased cell population proliferation], in Vulva, Epidermis, Cell Line, Tumor (PMID 36708983)
- the compound results in decreased cell population proliferation, in Spleen, Lymphocytes, Cell Line (PMID 19591892)
- the compound results in decreased cell population proliferation, in Hep G2 Cells (PMID 19591892)
- the compound results in decreased cell population proliferation, in A549 Cells (PMID 36708983)
- the compound results in decreased cell population proliferation, in Vulva, Epidermis, Cell Line, Tumor (PMID 36708983)
- the compound results in increased cell population proliferation, in PC-3 Cells (PMID 36828243)
- the compound results in increased cell population proliferation, in Prostate, Cell Line, Tumor (PMID 36828243)
- diisobutyl phthalate affects the reaction [the compound results in decreased cell population proliferation], in A549 Cells (PMID 36708983)
- diisobutyl phthalate affects the reaction [the compound results in decreased cell population proliferation], in Vulva, Epidermis, Cell Line, Tumor (PMID 36708983)
- N-methyl-delta-3,3-dihydroindole-2,2 diketone inhibits the reaction [the compound results in increased cell population proliferation], in PC-3 Cells (PMID 36828243)
- N-methyl-delta-3,3-dihydroindole-2,2 diketone inhibits the reaction [the compound results in increased cell population proliferation], in Prostate, Cell Line, Tumor (PMID 36828243)
- the compound affects cell-substrate adhesion, in Endothelial Cells, Cell Line (PMID 34902519, 38944327)
- the compound affects cellular metabolic process, in Urinary Bladder, Cell Line, Transformed (PMID 36375677)
- the compound affects cellular metabolic process, in Urinary Bladder, Cell Line, Tumor (PMID 36375677)
- the compound affects the reaction [diisobutyl phthalate results in decreased cellular metabolic process], in Vulva, Epidermis, Cell Line, Tumor (PMID 36708983)
- the compound affects the reaction [diisobutyl phthalate results in decreased cellular metabolic process], in A549 Cells (PMID 36708983)
- the compound inhibits the reaction [enzalutamide results in decreased cellular metabolic process], in Prostate, Cell Line, Tumor (PMID 36828243)
- the compound results in decreased cellular metabolic process, in Vulva, Epidermis, Cell Line, Tumor (PMID 36708983)
- the compound results in decreased cellular metabolic process, in A549 Cells (PMID 36708983)
- the compound results in increased cellular metabolic process, in PC-3 Cells (PMID 36828243)
- the compound results in increased cellular metabolic process, in Prostate, Cell Line, Tumor (PMID 36828243)
- diisobutyl phthalate affects the reaction [the compound results in decreased cellular metabolic process], in Vulva, Epidermis, Cell Line, Tumor (PMID 36708983)
- diisobutyl phthalate affects the reaction [the compound results in decreased cellular metabolic process], in A549 Cells (PMID 36708983)
- N-methyl-delta-3,3-dihydroindole-2,2 diketone inhibits the reaction [the compound inhibits the reaction [enzalutamide results in decreased cellular metabolic process]], in Prostate, Cell Line, Tumor (PMID 36828243)
- N-methyl-delta-3,3-dihydroindole-2,2 diketone inhibits the reaction [the compound results in increased cellular metabolic process], in PC-3 Cells (PMID 36828243)
- N-methyl-delta-3,3-dihydroindole-2,2 diketone inhibits the reaction [the compound results in increased cellular metabolic process], in Prostate, Cell Line, Tumor (PMID 36828243)
- the compound inhibits the reaction [Silver results in increased cellular response to DNA damage stimulus], in Breast, Cell Line (PMID 28893613)
- the compound inhibits the reaction [Silver results in increased cellular response to DNA damage stimulus], in MCF-7 Cells (PMID 28893613)
- the compound results in increased cholesterol efflux, in THP-1 Cells, Macrophages (PMID 32417575)
- MIR200C mRNA affects the reaction [the compound results in increased cholesterol efflux], in THP-1 Cells, Macrophages (PMID 32417575)
- the compound affects cholesterol metabolic process, in THP-1 Cells, Macrophages (PMID 32417575)
- [the compound affects cholesterol metabolic process] which results in increased abundance of Cholesterol, in THP-1 Cells, Macrophages (PMID 32417575)
- MIR200C mRNA affects the reaction [[the compound affects cholesterol metabolic process] which results in increased abundance of Cholesterol], in THP-1 Cells, Macrophages (PMID 32417575)
- [PPARG SNP affects the susceptibility to the compound] which affects detection of oxidative stress, in Lung (PMID 36114491)
- [Phthalic Acids results in increased abundance of the compound] which results in decreased embryonic hindlimb morphogenesis, in Femur (PMID 24503621)
- the compound results in increased endothelial tube formation, in Endothelial Cells, Cell Line (PMID 36089060)
- NG-Nitroarginine Methyl Ester inhibits the reaction [the compound results in increased endothelial tube formation], in Endothelial Cells, Cell Line (PMID 36089060)
- U 0126 inhibits the reaction [the compound results in increased endothelial tube formation], in Endothelial Cells, Cell Line (PMID 36089060)
- Wortmannin inhibits the reaction [the compound results in increased endothelial tube formation], in Endothelial Cells, Cell Line (PMID 36089060)
- the compound affects glutathione metabolic process, in Hep G2 Cells (PMID 33508418)
- [the compound affects glutathione metabolic process] which results in decreased abundance of Glutathione, in Hep G2 Cells (PMID 33508418)
- [Oleic Acid co-treated with the compound] affects glutathione metabolic process, in Hep G2 Cells (PMID 33508418)
- [[Oleic Acid co-treated with the compound] affects glutathione metabolic process] which results in decreased abundance of Glutathione, in Hep G2 Cells (PMID 33508418)
- the compound results in decreased glutathione peroxidase activity, in Hep G2 Cells (PMID 33508418)
- [Oleic Acid co-treated with the compound] results in decreased glutathione peroxidase activity, in Hep G2 Cells (PMID 33508418)
- the compound affects the reaction [[diisobutyl phthalate results in increased import across plasma membrane] which results in increased import of Neutral Red], in A549 Cells (PMID 36708983)
- the compound results in increased import across plasma membrane, in A549 Cells (PMID 36708983)
- the compound results in increased import across plasma membrane, in Vulva, Epidermis, Cell Line, Tumor (PMID 36708983)
- [the compound results in increased import across plasma membrane] which results in increased import of Neutral Red, in A549 Cells (PMID 36708983)
- [the compound results in increased import across plasma membrane] which results in increased import of Neutral Red, in Vulva, Epidermis, Cell Line, Tumor (PMID 36708983)
- diisobutyl phthalate affects the reaction [[the compound results in increased import across plasma membrane] which results in increased import of Neutral Red], in A549 Cells (PMID 36708983)
- the compound affects lipid catabolic process, in Hep G2 Cells (PMID 33508418)
- [the compound affects lipid catabolic process] which results in increased abundance of Malondialdehyde, in Hep G2 Cells (PMID 33508418)
- [Oleic Acid co-treated with the compound] affects lipid catabolic process, in Hep G2 Cells (PMID 33508418)
- [[Oleic Acid co-treated with the compound] affects lipid catabolic process] which results in increased abundance of Malondialdehyde, in Hep G2 Cells (PMID 33508418)
- acadesine affects the reaction [the compound affects lipid droplet formation], in Hep G2 Cells (PMID 33508418)
- acadesine affects the reaction [[Oleic Acid co-treated with the compound] affects lipid droplet formation], in Hep G2 Cells (PMID 33508418)
- the compound affects lipid droplet formation, in Hep G2 Cells (PMID 33508418)
- the compound results in increased lipid droplet formation, in THP-1 Cells, Macrophages (PMID 32417575)
- GW 6471 affects the reaction [the compound affects lipid droplet formation], in Hep G2 Cells (PMID 33508418)
- MIR200C mRNA affects the reaction [the compound results in increased lipid droplet formation], in THP-1 Cells, Macrophages (PMID 32417575)
- [Oleic Acid co-treated with the compound] affects lipid droplet formation, in Hep G2 Cells (PMID 33508418)
- the compound promotes the reaction [Tetradecanoylphorbol Acetate results in increased macrophage differentiation], in THP-1 Cells (PMID 30218697)
- [the compound results in increased abundance of monobutyl phthalate] which affects miRNA transport, in Follicular Fluid, Extracellular Vesicles (PMID 30481674)
- the compound affects mitotic cell cycle process, in PC-3 Cells (PMID 36828243)
- the compound affects mitotic cell cycle process, in Prostate, Cell Line, Tumor (PMID 36828243)
- [the compound affects mitotic cell cycle process] which results in decreased mitotic G1 phase, in PC-3 Cells (PMID 36828243)
- [the compound affects mitotic cell cycle process] which results in increased mitotic S phase, in PC-3 Cells (PMID 36828243)
- [the compound affects mitotic cell cycle process] which results in increased mitotic S phase, in Prostate, Cell Line, Tumor (PMID 36828243)
- N-methyl-delta-3,3-dihydroindole-2,2 diketone inhibits the reaction [[the compound affects mitotic cell cycle process] which results in increased mitotic S phase], in Prostate, Cell Line, Tumor (PMID 36828243)
- the compound results in increased negative regulation of angiogenesis, in Human Umbilical Vein Endothelial Cells (PMID 38184977)
- TGFB1I1 protein inhibits the reaction [the compound results in increased negative regulation of angiogenesis], in Human Umbilical Vein Endothelial Cells (PMID 38184977)
- the compound results in increased negative regulation of cell migration, in Human Umbilical Vein Endothelial Cells (PMID 38184977)
- TGFB1I1 protein inhibits the reaction [the compound results in increased negative regulation of cell migration], in Human Umbilical Vein Endothelial Cells (PMID 38184977)
- [the compound results in increased abundance of monobutyl phthalate] which results in increased negative regulation of flagellated sperm motility, in Spermatozoa (PMID 17003688)
- the compound results in increased negative regulation of G1/S transition of mitotic cell cycle, in Prostate, Cell Line, Tumor (PMID 25369342)
- the compound results in increased negative regulation of progesterone secretion, in Ovary, Granulosa Cells, Cell Line, Tumor (PMID 35028925)
- Estradiol inhibits the reaction [the compound results in increased negative regulation of progesterone secretion], in Ovary, Granulosa Cells, Cell Line, Tumor (PMID 35028925)
- the compound results in increased negative regulation of superoxide dismutase activity, in Embryo, Mammalian, Kidney, Cell Line, Transformed (PMID 33120273)
- the compound results in increased negative regulation of wound healing, in Human Umbilical Vein Endothelial Cells (PMID 38184977)
- the compound affects nitric oxide metabolic process, in Endothelial Cells, Cell Line (PMID 34902519, 38944327)
- [the compound affects nitric oxide metabolic process] which results in decreased abundance of Nitric Oxide, in Endothelial Cells, Cell Line (PMID 34902519)
- [the compound affects nitric oxide metabolic process] which results in increased abundance of Nitric Oxide, in Endothelial Cells, Cell Line (PMID 38944327)
- [bisphenol A co-treated with the compound] results in decreased phagocytosis, in Macrophages, Cell Line, Tumor (PMID 26133781)
- the compound results in decreased phagocytosis, in Macrophages, Cell Line, Tumor (PMID 26133781)
- the compound results in increased positive regulation of base-excision repair, in Embryo, Mammalian, Kidney, Cell Line, Transformed (PMID 33120273)
- [the compound co-treated with dorsomorphin] results in increased positive regulation of cell migration, in Kidney, Epithelial Cells, Cell Line (PMID 37356649)
- the compound results in decreased positive regulation of cell population proliferation, in Prostate, Cell Line, Tumor (PMID 25369342)
- the compound results in increased positive regulation of cell population proliferation, in Mammary Glands, Human, MCF-7 Cells (PMID 29074358)
- the compound results in increased positive regulation of cell population proliferation, in Ovary, Granulosa Cells, Cell Line, Tumor (PMID 35028925)
- Fulvestrant inhibits the reaction [the compound results in increased positive regulation of cell population proliferation], in Mammary Glands, Human, MCF-7 Cells (PMID 29074358)
- Fulvestrant inhibits the reaction [the compound results in increased positive regulation of cell population proliferation], in Ovary, Granulosa Cells, Cell Line, Tumor (PMID 35028925)
- [the compound results in increased expression of GJA1 protein] which results in increased positive regulation of epithelial to mesenchymal transition, in Kidney, Epithelial Cells, Cell Line (PMID 37356649)
- the compound results in decreased positive regulation of estradiol secretion, in Granulosa Cells, Cells, Cultured (PMID 28104404)
- the compound inhibits the reaction [Estradiol results in increased positive regulation of intracellular estrogen receptor signaling pathway], in Mammary Glands, Human, Cell Line (PMID 25449125)
- the compound results in increased positive regulation of intracellular estrogen receptor signaling pathway, in Mammary Glands, Human, Cell Line (PMID 25449125)
- the compound results in increased positive regulation of nitric oxide biosynthetic process, in Endothelial Cells, Cell Line (PMID 36089060)
- Fulvestrant inhibits the reaction [the compound results in increased positive regulation of nitric oxide biosynthetic process], in Endothelial Cells, Cell Line (PMID 36089060)
- [diethyl phthalate co-treated with Diethylhexyl Phthalate co-treated with the compound co-treated with diisononyl phthalate co-treated with diisobutyl phthalate co-treated with butylbenzyl phthalate] inhibits the reaction [CGA protein results in increased positive regulation of progesterone biosynthetic process], in Ovary, Granulosa Cells (PMID 37552060)
- the compound results in decreased positive regulation of progesterone secretion, in Granulosa Cells, Cells, Cultured (PMID 28104404)
- the compound results in increased positive regulation of reactive oxygen species biosynthetic process, in Embryo, Mammalian, Kidney, Cell Line, Transformed (PMID 33120273)
- the compound results in increased positive regulation of response to oxidative stress, in Embryo, Mammalian, Kidney, Cell Line, Transformed (PMID 33120273)
- [the compound results in increased abundance of monobutyl phthalate] which results in decreased psychomotor behavior (PMID 31351385)
- [Dust results in increased abundance of the compound] which affects psychomotor behavior (PMID 26108271)
- [the compound results in increased abundance of monobutyl phthalate] which affects regulation of glomerular filtration, in Kidney (PMID 32645486)
- the compound results in decreased renal system process, in Kidney (PMID 30660848)
- [the compound results in increased abundance of monobutyl phthalate] which results in decreased spermatogenesis, in Semen (PMID 17003688)
- the compound results in decreased superoxide dismutase activity, in Hep G2 Cells (PMID 33508418)
- [Oleic Acid co-treated with the compound] results in decreased superoxide dismutase activity, in Hep G2 Cells (PMID 33508418)
- the compound affects tube formation, in Endothelial Cells, Cell Line (PMID 38944327)
- 4-(6-bromo-1,3-benzodioxol-5-yl)-3a,4,5,9b-3H-cyclopenta(c)quinoline inhibits the reaction [the compound results in increased wound healing, spreading of cells], in Endothelial Cells, Cell Line (PMID 38944327)
- the compound results in decreased wound healing, spreading of cells, in Endothelial Cells, Cell Line (PMID 34902519)
- the compound results in increased wound healing, spreading of cells, in Endothelial Cells, Cell Line (PMID 38944327)
- NG-Nitroarginine Methyl Ester inhibits the reaction [the compound results in increased wound healing, spreading of cells], in Endothelial Cells, Cell Line (PMID 38944327)
- U 0126 inhibits the reaction [the compound results in increased wound healing, spreading of cells], in Endothelial Cells, Cell Line (PMID 38944327)

Compound: Dibutyl Phthalate (MeSH D003993)
